Left side:
- L-arginine [L-argininium(1+)] (inside): CHEBI:32682; formula C6H15N4O2, charge 1; SMILES NC(=[NH2+])NCCC[C@H]([NH3+])C(=O)[O-]
- L-phenylalanine [L-phenylalanine zwitterion] (outside): CHEBI:58095; formula C9H11NO2, charge 0; SMILES [NH3+][C@@H](Cc1ccccc1)C(=O)[O-]
Right side:
- L-arginine [L-argininium(1+)] (outside): CHEBI:32682; formula C6H15N4O2, charge 1; SMILES NC(=[NH2+])NCCC[C@H]([NH3+])C(=O)[O-]
- L-phenylalanine [L-phenylalanine zwitterion] (inside): CHEBI:58095; formula C9H11NO2, charge 0; SMILES [NH3+][C@@H](Cc1ccccc1)C(=O)[O-]
Reaction SMILES (left to right): NC(=[NH2+])NCCC[C@H]([NH3+])C(=O)[O-].[NH3+][C@@H](CC1=CC=CC=C1)C(=O)[O-]>>NC(=[NH2+])NCCC[C@H]([NH3+])C(=O)[O-].[NH3+][C@@H](CC1=CC=CC=C1)C(=O)[O-]
Status: approved, transport across a membrane, chemically balanced.

Enzymes curated in Swiss-Prot (4 proteins, 4 organisms):
- Homo sapiens (Human): SLC7A9, b(0,+)-type amino acid transporter 1 (P82251; physiological direction left-to-right; experimental; PMID:8663357)
- Mus musculus (Mouse): Slc7a9, b(0,+)-type amino acid transporter 1 (Q9QXA6; physiological direction left-to-right; by similarity)
- Oryctolagus cuniculus (Rabbit): SLC7A9, b(0,+)-type amino acid transporter 1 (Q9N1R6; physiological direction left-to-right; by similarity)
- Rattus norvegicus (Rat): Slc7a9, b(0,+)-type amino acid transporter 1 (P82252; physiological direction left-to-right; by similarity)

Literature: PMID:8663357

These participants make up RHEA:71067: L-arginine(in) + L-phenylalanine(out) = L-arginine(out) + L-phenylalanine(in)
Gene Ontology function: GO:0180009 broad specificity neutral L-amino acid:basic L-amino acid antiporter activity
